CssR regulon
Bacillus licheniformis DSM 13, RegPrecise 3

Biological process: Protein secretion stress response
Effector: CssS, sensor histidine kinase
Regulator family: OmpR
Regulator locus tag: BLi03482
Regulog: CssR - Bacillales
Regulator type: Transcription factor
Regulation mode: activator
Size: 4 genes in 3 operons
Method: comparative genomics reconstruction; positions are relative to the first gene's start codon

Regulated operons:
- cssR-cssS. Sites: TGGGATAA-(1)-AATGAAAA at -94 (score 0.4); TGTGAAAT-(0)-TATGAAAA at -72 (score 1.1). Genes: cssR (BLi03482): Two-component response regulator of protein secretion stress, OmpR family; cssS (BLi03483): Two-component sensor histidine kinase.
- htrA. Sites: CTTTGACA-(0)-ATTTCCCA at -94 (score 7.5); TTTTCATG-(1)-TTATCCCA at -73 (score 6.4). Genes: htrA (BLi01390): Serine protease, DegP/HtrA, do-like (EC 3.4.21.-).
- htrB. Sites: TTTTCATA-(0)-ATTTCACA at -182 (score 8.5); TTTTCATT-(1)-TTATCCCA at -161 (score 6.4). Genes: htrB (BLi03481): Serine protease, DegP/HtrA, do-like (EC 3.4.21.-).
